# Psychotrine
KEGG compound C09612

Properties:
  Formula: C28H36N2O4
  Exact mass: 464.2675
  Mol weight: 464.60

Classification:
  Phytochemical compounds > Alkaloids > Alkaloids derived from tyrosine > Isoquinoline alkaloids

Cross-references:
  CAS: 7633-29-6
  PubChem: 11803
  ChEBI: 8622
  KNApSAcK: C00001907
  J-GLOBAL: J14.290E
